CPD-12086 (cpd23226) in ModelSEED biochemistry

formula C24H36N4O11PR2S2, charge 1; SMILES *[NH2+][C@@H](COP(=O)([O-])OCC(C)(C)[C@@H](O)C(=O)NCCC(=O)NCCSC(=O)[C@@H]([NH3+])CSC(=O)c1ccccc1O)C(*)=O

Synonyms: [PchE]-salycilate-cysteine; a [PchE NRPS protein]-S-salicyl-S-L-cysteine

MetaCyc CPD-12086

Formed in:
- salicylate-adenylate + CPD-12092 <=> AMP + H+ + CPD-12086 (rxn21409)
Consumed in:
- CPD-12086 <=> H2O + H+ + CPD-12088 (rxn21411)